Organism: Homo sapiens
Source: Lambert2018, flag

Members (1631):
1. ADNP, ADNP2, AEBP1, AEBP2, AHCTF1, AHDC1, AHR, AHRR, AIRE, AKAP8, AKAP8L, AKNA, ALX1, ALX3, ALX4, ANHX, ANKZF1, AR, ARGFX, ARHGAP35, ARID2, ARID3A, ARID3B, ARID3C, ARID5A, ARID5B, ARNT, ARNT2, ARX, ASCL1, ASCL2, ASCL3, ASCL4, ASCL5, ASH1L, ATF1, ATF2, ATF3, ATF4, ATF5, ATF6, ATF6B, ATF7, ATMIN, ATOH1, ATOH7, ATOH8, BACH1, BACH2, BARHL1
2. BARHL2, BARX1, BARX2, BATF, BATF2, BATF3, BAZ2A, BAZ2B, BBX, BCL11A, BCL11B, BCL6, BCL6B, BHLHA15, BHLHA9, BHLHE22, BHLHE23, BHLHE40, BHLHE41, BMAL1, BMAL2, BNC1, BNC2, BPTF, BRF2, BSX, CAMTA1, CAMTA2, CARF, CASZ1, CBLL2, CBX2, CC2D1A, CCDC17, CDC5L, CDX1, CDX2, CDX4, CEBPA, CEBPB, CEBPD, CEBPE, CEBPG, CEBPZ, CENPA, CENPB, CENPBD1P, CENPS, CENPT, CENPX
3. CGGBP1, CHAMP1, CHCHD3, CIC, CLOCK, CPEB1, CPXCR1, CREB1, CREB3, CREB3L1, CREB3L2, CREB3L3, CREB3L4, CREB5, CREBL2, CREBZF, CREM, CRX, CSRNP1, CSRNP2, CSRNP3, CTCF, CTCFL, CUX1, CUX2, CXXC1, CXXC4, CXXC5, DACH1, DACH2, DBP, DBX1, DBX2, DDIT3, DEAF1, DLX1, DLX2, DLX3, DLX4, DLX5, DLX6, DMBX1, DMRT1, DMRT2, DMRT3, DMRTA1, DMRTA2, DMRTB1, DMRTC2, DMTF1
4. DNMT1, DNTTIP1, DOT1L, DPF1, DPF3, DPRX, DR1, DRAP1, DRGX, DUX1, DUX3, DUX4, DUXA, DZIP1, E2F1, E2F2, E2F3, E2F4, E2F5, E2F6, E2F7, E2F8, E4F1, EBF1, EBF2, EBF3, EBF4, EEA1, EGR1, EGR2, EGR3, EGR4, EHF, ELF1, ELF2, ELF3, ELF4, ELF5, ELK1, ELK3, ELK4, EMX1, EMX2, EN1, EN2, EOMES, EPAS1, ERF, ERG, ESR1
5. ESR2, ESRRA, ESRRB, ESRRG, ESX1, ETS1, ETS2, ETV1, ETV2, ETV3, ETV3L, ETV4, ETV5, ETV6, ETV7, EVX1, EVX2, FAM170A, FAM200B, FBXL19, FERD3L, FEV, FEZF1, FEZF2, FIGLA, FIZ1, FLI1, FLYWCH1, FOS, FOSB, FOSL1, FOSL2, FOXA1, FOXA2, FOXA3, FOXB1, FOXB2, FOXC1, FOXC2, FOXD1, FOXD2, FOXD3, FOXD4, FOXD4L1, FOXD4L3, FOXD4L4, FOXD4L5, FOXD4L6, FOXE1, FOXE3
6. FOXF1, FOXF2, FOXG1, FOXH1, FOXI1, FOXI2, FOXI3, FOXJ1, FOXJ2, FOXJ3, FOXK1, FOXK2, FOXL1, FOXL2, FOXM1, FOXN1, FOXN2, FOXN3, FOXN4, FOXO1, FOXO3, FOXO4, FOXO6, FOXP1, FOXP2, FOXP3, FOXP4, FOXQ1, FOXR1, FOXR2, FOXS1, GABPA, GATA1, GATA2, GATA3, GATA4, GATA5, GATA6, GATAD2A, GATAD2B, GBX1, GBX2, GCM1, GCM2, GFI1, GFI1B, GLI1, GLI2, GLI3, GLI4
7. GLIS1, GLIS2, GLIS3, GLMP, GLYR1, GMEB1, GMEB2, GPBP1, GPBP1L1, GRHL1, GRHL2, GRHL3, GSC, GSC2, GSX1, GSX2, GTF2B, GTF2I, GTF2IRD1, GTF2IRD2, GTF2IRD2B, GTF3A, GZF1, HAND1, HAND2, HBP1, HDX, HELT, HES1, HES2, HES3, HES4, HES5, HES6, HES7, HESX1, HEY1, HEY2, HEYL, HHEX, HIC1, HIC2, HIF1A, HIF3A, HINFP, HIVEP1, HIVEP2, HIVEP3, HLF, HLX
8. HMBOX1, HMG20A, HMG20B, HMGA1, HMGA2, HMGN3, HMX1, HMX2, HMX3, HNF1A, HNF1B, HNF4A, HNF4G, HOMEZ, HOXA1, HOXA10, HOXA11, HOXA13, HOXA2, HOXA3, HOXA4, HOXA5, HOXA6, HOXA7, HOXA9, HOXB1, HOXB13, HOXB2, HOXB3, HOXB4, HOXB5, HOXB6, HOXB7, HOXB8, HOXB9, HOXC10, HOXC11, HOXC12, HOXC13, HOXC4, HOXC5, HOXC6, HOXC8, HOXC9, HOXD1, HOXD10, HOXD11, HOXD12, HOXD13, HOXD3
9. HOXD4, HOXD8, HOXD9, HSF1, HSF2, HSF4, HSF5, HSFX2, HSFY2, IKZF1, IKZF2, IKZF3, IKZF4, IKZF5, INSM1, INSM2, IRF1, IRF2, IRF3, IRF4, IRF5, IRF6, IRF7, IRF8, IRF9, IRX1, IRX2, IRX3, IRX4, IRX5, IRX6, ISL1, ISL2, ISX, JAZF1, JDP2, JRK, JRKL, JUN, JUNB, JUND, KAT7, KCMF1, KCNIP3, KDM2A, KDM2B, KDM5B, KIN, KLF1, KLF10
10. KLF11, KLF12, KLF13, KLF14, KLF15, KLF16, KLF17, KLF2, KLF3, KLF4, KLF5, KLF6, KLF7, KLF8, KLF9, KMT2A, KMT2B, L3MBTL1, L3MBTL3, L3MBTL4, LBX1, LBX2, LCOR, LCORL, LEF1, LEUTX, LHX1, LHX2, LHX3, LHX4, LHX5, LHX6, LHX8, LHX9, LIN28A, LIN28B, LIN54, LMX1A, LMX1B, LTF, LYL1, MAF, MAFA, MAFB, MAFF, MAFG, MAFK, MAX, MAZ, MBD1
11. MBD2, MBD3, MBD4, MBD6, MBNL2, MECOM, MECP2, MEF2A, MEF2B, MEF2C, MEF2D, MEIS1, MEIS2, MEIS3, MEOX1, MEOX2, MESP1, MESP2, MGA, MITF, MIXL1, MKX, MLX, MLXIP, MLXIPL, MNT, MNX1, MSANTD1, MSANTD3, MSANTD4, MSC, MSGN1, MSX1, MSX2, MTERF1, MTERF2, MTERF3, MTERF4, MTF1, MTF2, MXD1, MXD3, MXD4, MXI1, MYB, MYBL1, MYBL2, MYC, MYCL, MYCN
12. MYF5, MYF6, MYNN, MYOD1, MYOG, MYPOP, MYRF, MYRFL, MYSM1, MYT1, MYT1L, MZF1, NACC2, NAIF1, NANOG, NANOGNB, NANOGP8, NCOA1, NCOA2, NCOA3, NEUROD1, NEUROD2, NEUROD4, NEUROD6, NEUROG1, NEUROG2, NEUROG3, NFAT5, NFATC1, NFATC2, NFATC3, NFATC4, NFE2, NFE2L1, NFE2L2, NFE2L3, NFE4, NFIA, NFIB, NFIC, NFIL3, NFIX, NFKB1, NFKB2, NFX1, NFXL1, NFYA, NFYB, NFYC, NHLH1
13. NHLH2, NKRF, NKX1-1, NKX1-2, NKX2-1, NKX2-2, NKX2-3, NKX2-4, NKX2-5, NKX2-6, NKX2-8, NKX3-1, NKX3-2, NKX6-1, NKX6-2, NKX6-3, NME2, NOBOX, NOTO, NPAS1, NPAS2, NPAS3, NPAS4, NR0B1, NR1D1, NR1D2, NR1H2, NR1H3, NR1H4, NR1I2, NR1I3, NR2C1, NR2C2, NR2E1, NR2E3, NR2F1, NR2F2, NR2F6, NR3C1, NR3C2, NR4A1, NR4A2, NR4A3, NR5A1, NR5A2, NR6A1, NRF1, NRL, OLIG1, OLIG2
14. OLIG3, ONECUT1, ONECUT2, ONECUT3, OSR1, OSR2, OTP, OTX1, OTX2, OVOL1, OVOL2, OVOL3, PA2G4, PATZ1, PAX1, PAX2, PAX3, PAX4, PAX5, PAX6, PAX7, PAX8, PAX9, PBX1, PBX2, PBX3, PBX4, PCGF2, PCGF6, PDX1, PEG3, PGR, PHF1, PHF19, PHF20, PHF21A, PHOX2A, PHOX2B, PIN1, PITX1, PITX2, PITX3, PKNOX1, PKNOX2, PLAG1, PLAGL1, PLAGL2, PLSCR1, POGK, POU1F1
15. POU2AF1, POU2F1, POU2F2, POU2F3, POU3F1, POU3F2, POU3F3, POU3F4, POU4F1, POU4F2, POU4F3, POU5F1, POU5F1B, POU5F2, POU6F1, POU6F2, PPARA, PPARD, PPARG, PRDM1, PRDM10, PRDM12, PRDM13, PRDM14, PRDM15, PRDM16, PRDM2, PRDM4, PRDM5, PRDM6, PRDM8, PRDM9, PREB, PRMT3, PROP1, PROX1, PROX2, PRR12, PRRX1, PRRX2, PTF1A, PURA, PURB, PURG, RAG1, RARA, RARB, RARG, RAX, RAX2
16. RBAK, RBCK1, RBPJ, RBPJL, RBSN, REL, RELA, RELB, REPIN1, REST, REXO4, RFX1, RFX2, RFX3, RFX4, RFX5, RFX6, RFX7, RFX8, RHOXF1, RHOXF2, RHOXF2B, RLF, RORA, RORB, RORC, RREB1, RUNX1, RUNX2, RUNX3, RXRA, RXRB, RXRG, SAFB, SAFB2, SALL1, SALL2, SALL3, SALL4, SATB1, SATB2, SCAND3, SCMH1, SCML4, SCRT1, SCRT2, SCX, SEBOX, SETBP1, SETDB1
17. SETDB2, SGSM2, SHOX, SHOX2, SIM1, SIM2, SIX1, SIX2, SIX3, SIX4, SIX5, SIX6, SKI, SKIL, SKOR1, SKOR2, SLC2A4RG, SMAD1, SMAD3, SMAD4, SMAD5, SMAD9, SMYD3, SNAI1, SNAI2, SNAI3, SNAPC2, SNAPC4, SNAPC5, SOHLH1, SOHLH2, SON, SOX1, SOX10, SOX11, SOX12, SOX13, SOX14, SOX15, SOX17, SOX18, SOX2, SOX21, SOX3, SOX30, SOX4, SOX5, SOX6, SOX7, SOX8
18. SOX9, SP1, SP100, SP110, SP140, SP140L, SP2, SP3, SP4, SP5, SP6, SP7, SP8, SP9, SPDEF, SPEN, SPI1, SPIB, SPIC, SPZ1, SRCAP, SREBF1, SREBF2, SRF, SRY, ST18, STAT1, STAT2, STAT3, STAT4, STAT5A, STAT5B, STAT6, TAL1, TAL2, TBP, TBPL1, TBPL2, TBR1, TBX1, TBX10, TBX15, TBX18, TBX19, TBX2, TBX20, TBX21, TBX22, TBX3, TBX4
19. TBX5, TBX6, TBXT, TCF12, TCF15, TCF20, TCF21, TCF23, TCF24, TCF3, TCF4, TCF7, TCF7L1, TCF7L2, TCFL5, TEAD1, TEAD2, TEAD3, TEAD4, TEF, TERB1, TERF1, TERF2, TET1, TET2, TET3, TFAP2A, TFAP2B, TFAP2C, TFAP2D, TFAP2E, TFAP4, TFCP2, TFCP2L1, TFDP1, TFDP2, TFDP3, TFE3, TFEB, TFEC, TGIF1, TGIF2, TGIF2LX, TGIF2LY, THAP1, THAP10, THAP11, THAP12, THAP2, THAP3
20. THAP4, THAP5, THAP6, THAP7, THAP8, THAP9, THRA, THRB, THYN1, TIGD1, TIGD2, TIGD3, TIGD4, TIGD5, TIGD6, TIGD7, TLX1, TLX2, TLX3, TMF1, TOPORS, TP53, TP63, TP73, TPRX1, TRAFD1, TRERF1, TRPS1, TSC22D1, TSHZ1, TSHZ2, TSHZ3, TTF1, TWIST1, TWIST2, UBP1, UNCX, USF1, USF2, USF3, VAX1, VAX2, VDR, VENTX, VEZF1, VSX1, VSX2, WIZ, WT1, XBP1
21. XPA, YBX1, YBX2, YBX3, YY1, YY2, ZBED1, ZBED2, ZBED3, ZBED4, ZBED5, ZBED6, ZBTB1, ZBTB10, ZBTB11, ZBTB12, ZBTB14, ZBTB16, ZBTB17, ZBTB18, ZBTB2, ZBTB20, ZBTB21, ZBTB22, ZBTB24, ZBTB25, ZBTB26, ZBTB3, ZBTB32, ZBTB33, ZBTB34, ZBTB37, ZBTB38, ZBTB39, ZBTB4, ZBTB40, ZBTB41, ZBTB42, ZBTB43, ZBTB44, ZBTB45, ZBTB46, ZBTB47, ZBTB48, ZBTB49, ZBTB5, ZBTB6, ZBTB7A, ZBTB7B, ZBTB7C
22. ZBTB8A, ZBTB8B, ZBTB9, ZC3H8, ZEB1, ZEB2, ZFAT, ZFHX2, ZFHX3, ZFHX4, ZFP1, ZFP14, ZFP2, ZFP28, ZFP3, ZFP30, ZFP37, ZFP41, ZFP42, ZFP57, ZFP62, ZFP64, ZFP69, ZFP69B, ZFP82, ZFP90, ZFP91, ZFP92, ZFPM1, ZFPM2, ZFTA, ZFX, ZFY, ZGLP1, ZGPAT, ZHX1, ZHX2, ZHX3, ZIC1, ZIC2, ZIC3, ZIC4, ZIC5, ZIK1, ZIM2, ZIM3, ZKSCAN1, ZKSCAN2, ZKSCAN3, ZKSCAN4
23. ZKSCAN5, ZKSCAN7, ZKSCAN8, ZMAT1, ZMAT4, ZNF10, ZNF100, ZNF101, ZNF107, ZNF112, ZNF114, ZNF117, ZNF12, ZNF121, ZNF124, ZNF131, ZNF132, ZNF133, ZNF134, ZNF135, ZNF136, ZNF138, ZNF14, ZNF140, ZNF141, ZNF142, ZNF143, ZNF146, ZNF148, ZNF154, ZNF155, ZNF157, ZNF16, ZNF160, ZNF165, ZNF169, ZNF17, ZNF174, ZNF175, ZNF177, ZNF18, ZNF180, ZNF181, ZNF182, ZNF184, ZNF189, ZNF19, ZNF195, ZNF197, ZNF2
24. ZNF20, ZNF200, ZNF202, ZNF205, ZNF207, ZNF208, ZNF211, ZNF212, ZNF213, ZNF214, ZNF215, ZNF217, ZNF219, ZNF22, ZNF221, ZNF222, ZNF223, ZNF224, ZNF225, ZNF226, ZNF227, ZNF229, ZNF23, ZNF230, ZNF232, ZNF233, ZNF234, ZNF235, ZNF236, ZNF239, ZNF24, ZNF248, ZNF25, ZNF250, ZNF251, ZNF253, ZNF254, ZNF256, ZNF257, ZNF26, ZNF260, ZNF263, ZNF264, ZNF266, ZNF267, ZNF268, ZNF273, ZNF274, ZNF275, ZNF276
25. ZNF277, ZNF28, ZNF280A, ZNF280B, ZNF280C, ZNF280D, ZNF281, ZNF282, ZNF283, ZNF284, ZNF285, ZNF286A, ZNF286B, ZNF287, ZNF292, ZNF296, ZNF3, ZNF30, ZNF300, ZNF302, ZNF304, ZNF311, ZNF316, ZNF317, ZNF318, ZNF319, ZNF32, ZNF320, ZNF322, ZNF324, ZNF324B, ZNF326, ZNF329, ZNF331, ZNF333, ZNF334, ZNF335, ZNF337, ZNF33A, ZNF33B, ZNF34, ZNF341, ZNF343, ZNF345, ZNF346, ZNF347, ZNF35, ZNF350, ZNF354A, ZNF354B
26. ZNF354C, ZNF358, ZNF362, ZNF365, ZNF366, ZNF367, ZNF37A, ZNF382, ZNF383, ZNF384, ZNF385A, ZNF385B, ZNF385C, ZNF385D, ZNF391, ZNF394, ZNF395, ZNF396, ZNF397, ZNF398, ZNF404, ZNF407, ZNF408, ZNF41, ZNF410, ZNF414, ZNF415, ZNF416, ZNF417, ZNF418, ZNF419, ZNF420, ZNF423, ZNF425, ZNF426, ZNF428, ZNF429, ZNF43, ZNF430, ZNF431, ZNF432, ZNF433, ZNF436, ZNF438, ZNF439, ZNF44, ZNF440, ZNF441, ZNF442, ZNF443
27. ZNF444, ZNF445, ZNF446, ZNF449, ZNF45, ZNF451, ZNF454, ZNF460, ZNF461, ZNF462, ZNF467, ZNF468, ZNF469, ZNF470, ZNF471, ZNF473, ZNF474, ZNF479, ZNF48, ZNF480, ZNF483, ZNF484, ZNF485, ZNF486, ZNF487, ZNF488, ZNF490, ZNF491, ZNF492, ZNF493, ZNF496, ZNF497, ZNF500, ZNF501, ZNF502, ZNF503, ZNF506, ZNF507, ZNF510, ZNF511, ZNF512, ZNF512B, ZNF513, ZNF514, ZNF516, ZNF517, ZNF518A, ZNF518B, ZNF519, ZNF521
28. ZNF524, ZNF525, ZNF526, ZNF527, ZNF528, ZNF529, ZNF530, ZNF532, ZNF534, ZNF536, ZNF540, ZNF541, ZNF543, ZNF544, ZNF546, ZNF547, ZNF548, ZNF549, ZNF550, ZNF551, ZNF552, ZNF554, ZNF555, ZNF556, ZNF557, ZNF558, ZNF559, ZNF560, ZNF561, ZNF562, ZNF563, ZNF564, ZNF565, ZNF566, ZNF567, ZNF568, ZNF569, ZNF57, ZNF570, ZNF571, ZNF572, ZNF573, ZNF574, ZNF575, ZNF576, ZNF577, ZNF578, ZNF579, ZNF580, ZNF581
29. ZNF582, ZNF583, ZNF584, ZNF585A, ZNF585B, ZNF586, ZNF587, ZNF587B, ZNF589, ZNF592, ZNF594, ZNF595, ZNF596, ZNF597, ZNF598, ZNF599, ZNF600, ZNF605, ZNF606, ZNF607, ZNF608, ZNF609, ZNF610, ZNF611, ZNF613, ZNF614, ZNF615, ZNF616, ZNF618, ZNF619, ZNF620, ZNF621, ZNF623, ZNF624, ZNF625, ZNF626, ZNF627, ZNF628, ZNF629, ZNF630, ZNF639, ZNF641, ZNF644, ZNF646, ZNF648, ZNF649, ZNF652, ZNF653, ZNF654, ZNF655
30. ZNF658, ZNF66, ZNF660, ZNF662, ZNF664, ZNF665, ZNF667, ZNF668, ZNF669, ZNF670, ZNF671, ZNF672, ZNF674, ZNF675, ZNF676, ZNF677, ZNF678, ZNF679, ZNF680, ZNF681, ZNF682, ZNF683, ZNF684, ZNF687, ZNF688, ZNF689, ZNF69, ZNF691, ZNF692, ZNF695, ZNF696, ZNF697, ZNF699, ZNF7, ZNF70, ZNF700, ZNF701, ZNF703, ZNF704, ZNF705A, ZNF705B, ZNF705D, ZNF705EP, ZNF705G, ZNF706, ZNF707, ZNF708, ZNF709, ZNF71, ZNF710
31. ZNF711, ZNF713, ZNF714, ZNF716, ZNF717, ZNF718, ZNF721, ZNF724, ZNF726, ZNF727, ZNF728, ZNF729, ZNF730, ZNF732, ZNF735, ZNF736, ZNF737, ZNF74, ZNF740, ZNF746, ZNF747, ZNF749, ZNF750, ZNF75A, ZNF75D, ZNF76, ZNF761, ZNF763, ZNF764, ZNF765, ZNF766, ZNF768, ZNF77, ZNF770, ZNF771, ZNF772, ZNF773, ZNF774, ZNF775, ZNF776, ZNF777, ZNF778, ZNF780A, ZNF780B, ZNF781, ZNF782, ZNF783, ZNF784, ZNF785, ZNF786
32. ZNF787, ZNF788P, ZNF789, ZNF79, ZNF790, ZNF791, ZNF792, ZNF793, ZNF799, ZNF8, ZNF80, ZNF800, ZNF804A, ZNF804B, ZNF805, ZNF808, ZNF81, ZNF813, ZNF814, ZNF816, ZNF821, ZNF823, ZNF827, ZNF829, ZNF83, ZNF830, ZNF831, ZNF835, ZNF836, ZNF837, ZNF84, ZNF841, ZNF843, ZNF844, ZNF845, ZNF846, ZNF85, ZNF850, ZNF852, ZNF853, ZNF860, ZNF865, ZNF875, ZNF878, ZNF879, ZNF880, ZNF883, ZNF888, ZNF891, ZNF90
33. ZNF91, ZNF92, ZNF93, ZNF98, ZNF99, ZSCAN1, ZSCAN10, ZSCAN12, ZSCAN16, ZSCAN18, ZSCAN2, ZSCAN20, ZSCAN21, ZSCAN22, ZSCAN23, ZSCAN25, ZSCAN26, ZSCAN29, ZSCAN30, ZSCAN31, ZSCAN32, ZSCAN4, ZSCAN5A, ZSCAN5B, ZSCAN5C, ZSCAN9, ZUP1, ZXDA, ZXDB, ZXDC, ZZZ3

Category: is tf